Curated chemical-gene interactions, Comparative Toxicogenomics Database
Organism: Chrysemys picta

Interactions in context:
- the compound binds to and results in increased activity of AR protein (PMID 33049310)
- the compound binds to and results in increased activity of ESR1 protein (PMID 33049310)

Compound: 2,2',4,4'-tetrahydroxybenzophenone (MeSH C035476)
